MNXR171224: reaction in the MetaNetX namespace

Reaction: hexanoate + H(+) + H2O2 = O2 + hexanal + H2O
Mass and charge balanced.
Compounds:
- hexanoate (MNXM1653; chebi:17120), C6H11O2, charge -1, SMILES CCCCCC(=O)[O-]
- H(+) (MNXM1; mnx:PROTON), H, charge 1, SMILES [H+]
- H2O2 (MNXM732620; chebi:16240), H2O2, charge 0, SMILES [H]OO[H]
- O2 (MNXM735438; chebi:15379), O2, charge 0, SMILES O=O
- hexanal (MNXM8718; chebi:88528), C6H12O, charge 0, SMILES CCCCCC=O
- H2O (WATER; mnx:WATER), H2O, charge 0, SMILES [H]O[H]

The same reaction in each source database:
- Rhea 58964: hexanal + O2 + H2O = hexanoate + H2O2 + H(+)
